Gluconeogenesis in Bos taurus (Bovine)

Class: Carbohydrate biosynthesis

Member: Fructose-bisphosphate aldolase B, gene ALDOB, UniProt Q3T0S5, EC 4.1.2.13
  beta-D-fructose 1,6-bisphosphate <=> D-glyceraldehyde 3-phosphate + dihydroxyacetone phosphate [RHEA:14729]
  beta-D-fructose 1-phosphate <=> D-glyceraldehyde + dihydroxyacetone phosphate [RHEA:30851]
  Location: Cytoplasm, cytosol. Cytoplasm, cytoskeleton, microtubule organizing center, centrosome, centriolar satellite
  Evidence for the pathway: by similarity
Member: Fructose-1,6-bisphosphatase 1, gene FBP1, UniProt Q3SZB7, EC 3.1.3.11
  beta-D-fructose 1,6-bisphosphate + H2O = beta-D-fructose 6-phosphate + phosphate [RHEA:11064]
  Cofactors: Mg(2+)
  Regulation: Subject to complex allosteric regulation. The enzyme can assume an active R-state, or an inactive T-state. Intermediate conformations may exist. AMP acts as an allosteric inhibitor. AMP binding affects the turnover of bound substrate and not the affinity for substrate. Fructose 2,6-bisphosphate acts as a competitive inhibitor. Fructose 2,6-bisphosphate and AMP have synergistic effects (By similarity).
  Function: Catalyzes the hydrolysis of fructose 1,6-bisphosphate to fructose 6-phosphate in the presence of divalent cations, acting as a rate-limiting enzyme in gluconeogenesis. Plays a role in regulating glucose sensing and insulin secretion of pancreatic beta-cells. Appears to modulate glycerol gluconeogenesis in liver. Important regulator of appetite and adiposity; increased expression of the protein in liver after nutrient excess increases circulating satiety hormones and reduces appetite-stimulating neuropeptides and thus seems to provide a feedback mechanism to limit weight gain.
Member: Fructose-1,6-bisphosphatase isozyme 2, gene FBP2, UniProt Q2KJJ9, EC 3.1.3.11
  beta-D-fructose 1,6-bisphosphate + H2O = beta-D-fructose 6-phosphate + phosphate [RHEA:11064]
  Cofactors: Mg(2+)
  Regulation: Subject to complex allosteric regulation. The enzyme can assume an active R-state, or an inactive T-state. Intermediate conformations may exist. AMP acts as an allosteric inhibitor. Fructose 2,6-bisphosphate acts as a competitive inhibitor. Strongly inhibited by Ca(2+) (By similarity).
  Location: Cell junction. Cytoplasm. Nucleus. Cytoplasm, myofibril, sarcomere, Z line
Member: Glucose-6-phosphatase catalytic subunit 1, gene G6PC1, UniProt Q29RU6, EC 3.1.3.9
  D-glucose 6-phosphate + H2O = D-glucose + phosphate [RHEA:16689]
  Location: Endoplasmic reticulum membrane; Multi-pass membrane protein
  Function: Hydrolyzes glucose-6-phosphate to glucose in the endoplasmic reticulum. Forms with the glucose-6-phosphate transporter (SLC37A4/G6PT) the complex responsible for glucose production in the terminal step of glycogenolysis and gluconeogenesis. Hence, it is the key enzyme in homeostatic regulation of blood glucose levels.
  Evidence for the pathway: by similarity
Member: Glucose-6-phosphatase 3, gene G6PC3, UniProt Q148G2, EC 3.1.3.9
  D-glucose 6-phosphate + H2O = D-glucose + phosphate [RHEA:16689]
  Regulation: Inhibited by vanadate.
  Location: Endoplasmic reticulum membrane; Multi-pass membrane protein
Member: Pyruvate carboxylase, mitochondrial, gene PC, UniProt Q29RK2, EC 6.4.1.1
  hydrogencarbonate + pyruvate + ATP => oxaloacetate + ADP + phosphate + H(+) [RHEA:20844]
  Cofactors: biotin, Mn(2+)
  Location: Mitochondrion matrix
  Function: Pyruvate carboxylase catalyzes a 2-step reaction, involving the ATP-dependent carboxylation of the covalently attached biotin in the first step and the transfer of the carboxyl group to pyruvate in the second. Catalyzes in a tissue specific manner, the initial reactions of glucose (liver, kidney) and lipid (adipose tissue, liver, brain) synthesis from pyruvate.
  Evidence for the pathway: by similarity
Member: Phosphoenolpyruvate carboxykinase, cytosolic [GTP], gene PCK1, UniProt Q8HYZ4, EC 4.1.1.32, 2.7.11.-
  oxaloacetate + GTP <=> phosphoenolpyruvate + GDP + CO2 [RHEA:10388]
  L-seryl-[protein] + GTP => O-phospho-L-seryl-[protein] + GDP + H(+) [RHEA:64020]
  Cofactors: Mn(2+)
  Regulation: Phosphoenolpyruvate carboxykinase activity is regulated by acetylation and glucose levels (By similarity). The anaplerotic conversion of phosphoenolpyruvate to oxaloacetate is improved by PCK1 acetylation on Lys-91 (K91ac), Lys-473 (K473ac) and Lys-521 (K521ac) (By similarity). High glucose concentrations favor PCK1 anaplerotic activity by triggering acetylation on Lys-91 (K91ac). At low glucose levels, SIRT1-mediated deacetylation of Lys-91 promotes the cataplerotic conversion of oxaloacetate to phosphoenolpyruvate. Phosphorylation at Ser-90 reduces the binding affinity to oxaloacetate and converts the enzyme into an atypical protein kinase using GTP as donor (By similarity).
  Location: Cytoplasm, cytosol. Endoplasmic reticulum
  Evidence for the pathway: by similarity
Member: L-serine dehydratase/L-threonine deaminase, gene SDS, UniProt Q0VCW4, EC 4.3.1.17, 4.3.1.19
  L-serine = pyruvate + NH4(+) [RHEA:19169]
  L-threonine = 2-oxobutanoate + NH4(+) [RHEA:22108]
  Cofactors: pyridoxal 5'-phosphate
  Location: Cytoplasm
  Function: Catalyzes the pyridoxal-phosphate-dependent dehydrative deamination of L-threonine and L-serine to ammonia and alpha-ketobutyrate and pyruvate, respectively.
Member: Triosephosphate isomerase, gene TPI1, UniProt Q5E956, EC 5.3.1.1, 4.2.3.3
  dihydroxyacetone phosphate = methylglyoxal + phosphate [RHEA:17937]
  D-glyceraldehyde 3-phosphate <=> dihydroxyacetone phosphate [RHEA:18585]
  Location: Cytoplasm
  Function: Triosephosphate isomerase is an extremely efficient metabolic enzyme that catalyzes the interconversion between dihydroxyacetone phosphate (DHAP) and D-glyceraldehyde-3-phosphate (G3P) in glycolysis and gluconeogenesis.
  Function: It is also responsible for the non-negligible production of methylglyoxal a reactive cytotoxic side-product that modifies and can alter proteins, DNA and lipids.
  Evidence for the pathway: by sequence model
